SynGO synapse annotation of Cdh9
GO-CAM causal activity model. Organism: Mus musculus.
Rationale: The work shows CDH-9 immunofluorescence in the proximity of synaptic processes. Transfected expression of a tagged version of the CDH-9 indicates a discrete localization of the recombinantly expressed product outside but close to synaptic cluster. Overall evidence suggest targeted expression. Figure 8 highlights shRNA knock down of the CDH-9 proteins exerts a disruption of synaptic structure supporting synaptic function of the protein as assessed by quantitative morphometric EM. 3/7/2017 Pim - Fig.5C shows the homophilic adhesive property of Cadh9 - Fig.6/7/8 shows that pre-synaptic Cadh9 regulates postsynaptic development and vice versa. In SynGO we have a term synapse adhesion between pre- and post-synapse (GO:0099560) and I think this is very appropriate.. Experimental description: Mouse in utero poratin are explicitly mentioned in the methods but the culture method cited in the supplementary indicates rats and methods and figures do not clarify this. 3/2/2017 Pim - Overexpressed protein is of mouse species. Literal "cDNA encoding the predicted full-length cadherin-9 gene described in GenBank NM_009869.1 was amplified from a P7 mouse hippocampal cDNA library." - The species selection here can be either rat (species of neurons and KD protein) or mouse (species of over-expressed protein). I chose the mouse species since this has a reviewed Uniprot (SwissProt) record whereas rat does not.

Annotated activities:
1. activity of Cdh9 [PMID 21867881]
   part of: synapse assembly (occurs in hippocampal mossy fiber to CA3 synapse) [PMID 21867881]

Gene products: Cdh9